Organism: Sphingomonadales
Source: RegPrecise 3
Regulator type: Transcription factor
Regulation mode: repressor (activator)
Genomes: Novosphingobium aromaticivorans DSM 12444 (3 genes); Sphingomonas wittichii RW1 (3 genes)
Most common sites: ACTGTATACTTCGGAACATAGC, GCCATATATTATGGGATATAGC

Regulated gene orthologs, most conserved first:
- modA (Molybdate ABC transporter, substrate-binding protein): 2 of 2 genomes (Saro_0212, Swit_4418)
- modB (Molybdate ABC transporter, permease protein): 2 of 2 genomes (Saro_0213, Swit_4417)
- modC (Molybdate ABC transporter, ATP-binding protein): 2 of 2 genomes (Saro_0214, Swit_4416)

Regulog: ModE2 - Sphingomonadales
Biological process: Molybdenum homeostasis
Effector: Molybdate
Regulator family: ModE
